Sf3b2 (MGI:MGI:2441856)
Organism: Mus musculus
Type: Gene Ontology causal activity model

Annotated activities:
- Sf3b2 has protein binding; input Smad2 [physical interaction: PMID 14651998]